Pcgf5 (MGI:MGI:1923505)
Organism: Mus musculus
Type: Gene Ontology causal activity model

Annotated activities:
- Pcgf5 acts causally upstream of or within positive regulation of transcription by RNA polymerase II [sequence orthology: GO_REF:0000008]